A KEGG ortholog group

Pathways
- Exopolysaccharide biosynthesis (map00543)

Functional classification
- KEGG Orthology (KO) > Brite Hierarchies > Protein families: metabolism > Glycosyltransferases
- Glycosyltransferases > Others > Other glycosyltransferases

The ortholog described above: colanic acid/amylovoran/stewartan biosynthesis glycosyltransferase WcaL/AmsK/CpsK
KEGG ortholog K16703
Symbol: wcaL, amsK, cpsK
EC: 2.4.-.-

Genes in model organisms
- Escherichia coli K-12 MG1655: wcaL

Cross-references
- COG: COG0438
- CAZy: GT4

References
- Stevenson G et al. Organization of the Escherichia coli K-12 gene cluster responsible for production of the extracellular polysaccharide colanic acid. J Bacteriol 178:4885-93 (1996) PMID:8759852
- Bugert P and Geider K. Molecular analysis of the ams operon required for exopolysaccharide synthesis of Erwinia amylovora. Mol Microbiol 15:917-33 (1995) PMID:7596293
- Wang C et al. Colanic acid biosynthesis in Escherichia coli is dependent on lipopolysaccharide structure and glucose availability. Microbiol Res 239:126527 (2020) doi:10.1016/j.micres.2020.126527
